A KEGG ortholog group

## Functional classification
- KEGG Orthology (KO) > Brite Hierarchies > Protein families: genetic information processing > Ribosome biogenesis
- KEGG Orthology (KO) > Brite Hierarchies > RNA family > Non-coding RNAs
- Ribosome biogenesis > Related small nucleolar RNAs > Box C/D snoRNAs > SnoRNAs act as guides for 2'-O-ribose methylation
- Non-coding RNAs > Small nucleolar RNA

Name of this ortholog: small nucleolar RNA SNORD123
KEGG ortholog K27138
Symbol: SNORD123

## Genes in model organisms
- Homo sapiens (human): SNORD123
- Mus musculus (house mouse): Snord123
- Rattus norvegicus (rat): Snord123

## References
- Dieci G et al. Eukaryotic snoRNAs: a paradigm for gene expression flexibility. Genomics 94:83-8 (2009) PMID:19446021
